MNXR156286: reaction in the MetaNetX namespace

Reaction: 265 UDP (MNXM1102128) + 2794 dTDP (MNXM152) = 265 GDP-alpha-D-mannose (MNXM1104188) + 2794 dTDP-beta-L-rhamnose (MNXM1106112) + 2117 beta-D-glucose (MNXM1364060)
Not balanced or not checked.
Compounds:
- UDP (MNXM1102128; chebi:58223), C9H11N2O12P2, charge -3, SMILES O=C1C=CN([C@@H]2O[C@H](COP(=O)([O-])OP(=O)([O-])[O-])[C@@H](O)[C@H]2O)C(=O)N1
- dTDP (MNXM152; chebi:58369), C10H13N2O11P2, charge -3, SMILES CC1=CN([C@H]2C[C@H](O)[C@@H](COP(=O)([O-])OP(=O)([O-])[O-])O2)C(=O)NC1=O
- GDP-alpha-D-mannose (MNXM1104188; chebi:57527), C16H23N5O16P2, charge -2, SMILES NC1=NC2=C(N=CN2[C@@H]2O[C@H](COP(=O)([O-])OP(=O)([O-])O[C@H]3O[C@H](CO)[C@@H](O)[C@H](O)[C@@H]3O)[C@@H](O)[C@H]2O)C(=O)N1
- dTDP-beta-L-rhamnose (MNXM1106112; chebi:57510), C16H24N2O15P2, charge -2, SMILES CC1=CN([C@H]2C[C@H](O)[C@@H](COP(=O)([O-])OP(=O)([O-])O[C@H]3O[C@@H](C)[C@H](O)[C@@H](O)[C@H]3O)O2)C(=O)NC1=O
- beta-D-glucose (MNXM1364060; chebi:15903), C6H12O6, charge 0, SMILES OC[C@H]1O[C@@H](O)[C@H](O)[C@@H](O)[C@@H]1O

The same reaction in each source database:
- BiGG EXOPOLYS: 2.794 DTDP C10H13N2O11P2 + 0.265 UDP C9H11N2O12P2 = 2.794 DTDP-L-rhamnose + 0.265 GDP-D-mannose + 2.117 D-Glucose
